An enzyme

[Reaction]
* C30 botryococcene + NADP+ + diphosphate = presqualene diphosphate + NADPH + H+

[Reactions in KEGG]
* C30 Botryococcene + NADP+ + Diphosphate <=> Presqualene diphosphate + NADPH + H+ (R10194)

[Substrates]
* C30 botryococcene; NADP+; diphosphate

[Products]
* presqualene diphosphate; NADPH; H+

The enzyme described above: botryococcene synthase
EC 1.3.1.97
Class: Oxidoreductases > Acting on the CH-CH group of donors > With NAD+ or NADP+ as acceptor
Systematic name: C30 botryococcene:NADP+ oxidoreductase
Also called: SSL-3 (gene name)

[Comment]
* Isolated from the green alga Botryococcus braunii BOT22. Acts in the reverse direction. Involved in the production of botryococcenes, which are triterpenoid hydrocarbons of isoprenoid origin produced in large amount by this alga.

[Orthologs]
* botryococcene synthase (SSL-3, K21150)

[History]
* EC 1.3.1.97 created 2012

[References]
* Niehaus TD et al. Identification of unique mechanisms for triterpene biosynthesis in Botryococcus braunii. Proc Natl Acad Sci U S A 108:12260-5 (2011) PMID:21746901
